Relations of Homo sapiens REV1 in Comparative Toxicogenomics Database, through Pathway Commons
Gene-to-gene relations here were derived automatically, often by joining two papers through a shared chemical. They need not mean that one gene acts on the other.

REV1 has its expression controlled by NOG [PMID 27188386]; TP53 [PMID 36634904].
REV1 is affected by (-)-demecolcine [PMID 23649840]; 4,4'-sulfonyldiphenol [PMID 31601247]; 5-fluorouracil [PMID 16584549]; FR900359 [PMID 37730182]; N(alpha)-methyl-L-tryptophan [PMID 31054353]; Resveratrol [PMID 23557933]; Vincristine [PMID 23649840]; aflatoxin B1 [PMID 27153756]; aristolochic acid A [PMID 33212167]; butanal [PMID 26079696]; caffeine [PMID 35688186]; cyclosporin A [PMID 27989131]; dicrotophos [PMID 28302478]; dorsomorphin [PMID 27188386]; doxorubicin [PMID 36634904]; formaldehyde [PMID 20655997]; guanine [PMID 26010525]; indometacin [PMID 16984733]; methyl methanesulfonate [PMID 23649840]; methylmercury chloride [PMID 28001369]; myristicin [PMID 24792648]; phenylmercury acetate [PMID 26272509, 27188386]; sodium arsenite [PMID 17879257]; trichostatin A [PMID 28542535]; urethane [PMID 28818685].
REV1 is affected by valproic acid [PMID 23179753, 25979313, 29154799].